Regulator: ZBED2 (zinc finger BED-type containing 2)
Species: Homo sapiens
Database: CollecTRI2
Regulator class: DNA-binding transcription factor
Content: signed links from curated resources and from text mining of abstracts (ExTRI2); counts in brackets are statements of an increase or a decrease

Repressed targets (1):
- STAT2 (signal transducer and activator of transcription 2): ExTRI2; PMID 36944729
